Pathway figure: Interaction of CD8+ NKT-like cells, CD8+ T cells and GDT cells with NK cells
Paper: Single-cell transcriptomics analysis reveals a disrupted NK-T cell interaction network in liver metastatic cancer. Xiaoshuang Wang, et al. Sci Rep. 2025;15(NA). PMC12215448, F4
Automatic matches of the figure's words to Homo sapiens gene names (unchecked): CD4, TNF, ITGB2, CD244, CD48, TNFRSF1B

Caption: Interaction of CD8+ NKT-like cells, CD8+ T cells and γδT cells with NK cells. (A) Interaction strength of CD48 signaling pathway in liver metastasis and adjacent tissues in BC, CRC, NPC and THCA. (B) CD48 signal among CD8+ NKT-like cells, CD8+ T cells, γδT cells and NK cells. Heatmap shows the total probability and bubble plot shows the probability and P value of individual ligand-receptor pairs. (C) Expression of CD48 in CD8+ NKT-like cells, CD8+ T cells and γδT cells as well as expression of CD244 in NK cells in liver metastasis and adjacent tissues in BC, CESC, CRC, NPC and THCA. (D) Interaction strength of TNF and CD40 signaling pathway in liver metastasis and adjacent tissues in BC, CRC, NPC and THCA. (E) TNF and CD40 signals among CD8+ NKT-like cells and NK cells. Heatmap shows the total probability and bubble plot shows the probability and P value of individual ligand-receptor pairs. (F) Expression of TNF and CD40LG in CD8+ NKT-like cells in liver metastasis and adjacent tissues in BC, CESC, CRC, NPC and THCA. (G) Expression of ITGAM, ITGB2, TNFRSF1A and TNFRSF1B in NK cells in liver metastasis and adjacent tissues in BC, CESC, CRC, NPC and THCA. Student’s t-test was performed, P < 0.05 was considered significant.
